Pathway: 1,6-anhydro-N-acetylmuramate degradation
Organism: Bordetella avium (strain 197N)

Class: Amino-sugar metabolism

Member: Anhydro-N-acetylmuramic acid kinase, gene anmK (BAV2965), UniProt Q2KV10, EC 2.7.1.170
  1,6-anhydro-N-acetyl-beta-muramate + ATP + H2O = N-acetyl-D-muramate 6-phosphate + ADP + H(+) [RHEA:24952]
  Function: Catalyzes the specific phosphorylation of 1,6-anhydro-N-acetylmuramic acid (anhMurNAc) with the simultaneous cleavage of the 1,6-anhydro ring, generating MurNAc-6-P. Is required for the utilization of anhMurNAc either imported from the medium or derived from its own cell wall murein, and thus plays a role in cell wall recycling.
  Evidence for the pathway: by sequence model
